C1c-C5a:*-*:C1a+C4a+O1a-C1a+C4a+O5a
KEGG reaction class RC00670 (atom-type changes at the reaction centre, the different atoms and the matched atoms)

Substrate-product pairs
(S)-Lactaldehyde / Methylglyoxal
Methylglyoxal / (R)-Lactaldehyde
Methylglyoxal / Lactaldehyde

Reactions
(S)-Lactaldehyde + NADP+ <=> Methylglyoxal + NADPH + H+ (R02260)
(R)-Lactaldehyde + NAD+ <=> Methylglyoxal + NADH + H+ (R02527)
Lactaldehyde + NAD+ <=> Methylglyoxal + NADH + H+ (R02531)
(S)-Lactaldehyde + NAD+ <=> Methylglyoxal + NADH + H+ (R10715)

Pathways
Pyruvate metabolism (rn00620)
Propanoate metabolism (rn00640)
Metabolic pathways (rn01100)

Orthologs
glycerol dehydrogenase [EC:1.1.1.6] (K00005)
aldehyde reductase [EC:1.1.1.21] (K00011)
glyoxylate/hydroxypyruvate reductase [EC:1.1.1.79 1.1.1.81] (K00049)
glyoxylate/hydroxypyruvate reductase [EC:1.1.1.79 1.1.1.81] (K12972)
NADPH-dependent methylglyoxal reductase [EC:1.1.1.283] (K17741)
methylglyoxal/glyoxal reductase [EC:1.1.1.283 1.1.1.-] (K23257)
